Ortholog: Bacillus phage HNH endonuclease
KEGG ortholog K27561
